Neuraminidase (gene NA, UniProt Q76WJ1, HMDBP14310)

Organism: Influenza A virus (A/New Jersey/8/1976(H1N1))
EC: 3.2.1.18
Specific function: Catalyzes the removal of terminal sialic acid residues from viral and cellular glycoconjugates. Cleaves off the terminal sialic acids on the glycosylated HA during virus budding to facilitate virus release. Additionally helps virus spread through the circulation by further removing sialic acids from the cell surface. These cleavages prevent self-aggregation and ensure the efficient spread of the progeny virus from cell to cell. Otherwise, infection would be limited to one round of replication. Described as a receptor-destroying enzyme because it cleaves a terminal sialic acid from the cellular receptors. May facilitate viral invasion of the upper airways by cleaving the sialic acid moieties on the mucin of the airway epithelial cells. Likely to plays a role in the budding process through its association with lipid rafts during intracellular transport. May additionally display a raft-association independent effect on budding. Plays a role in the determination of host range restriction on replication and virulence. Sialidase activity in late endosome/lysosome traffic seems to enhance virus replication.
Domains: Neur (PF00064)

Gene Ontology:
Biological process: viral budding from plasma membrane; carbohydrate metabolic process
Cellular component: virion membrane; host cell plasma membrane; integral to membrane
Molecular function: exo-alpha-(2->8)-sialidase activity; exo-alpha-(2->6)-sialidase activity; exo-alpha-(2->3)-sialidase activity; metal ion binding

References:
PMID 16192481, PMID 15567494, PMID 15744059, PMID 7730809